fenpropathrin
Diaphorina citri, Comparative Toxicogenomics Database, MeSH C044267

Fenpropathrin results in increased expression of mRNA:
- GSTD1 (PMID 28971568)

Interactions in context:
- GSTD1 mRNA results in decreased susceptibility to fenpropathrin (PMID 28971568)
- GSTE2 mRNA results in decreased susceptibility to fenpropathrin (PMID 28971568)
